Pathway figure: Synthesis and biologic actions of vitamin D3
Paper: Adjudication of the Alleged Role of Vitamin D in the Antimicrobial Pathway. Gerald M. Higa, et al. Scientifica (Cairo). 2012;2012:129516. PMC3820478, F1

Caption: Synthesis and biologic actions of vitamin D3. A number of nontraditional roles are linked to adverse consequences of vitamin D deficiency.
